Relations of Homo sapiens ERICH6B in Comparative Toxicogenomics Database, through Pathway Commons

ERICH6B is affected by benzo[a]pyrene [PMID 27901495]; bisphenol A [PMID 31601247]; perfluorononanoic acid [PMID 25812627]; perfluorooctanoic acid [PMID 25812627].